EC 1.1.1.150, 21-hydroxysteroid dehydrogenase (NAD+) (SABIO-RK enzyme)
Other names: 21-hydroxysteroid:NAD+ 21-oxidoreductase; 21-hydroxysteroid dehydrogenase (NAD+)
Class: Oxidoreductases > Acting on the CH-OH group of donors > With NAD(+) or NADP(+) as acceptor

Reactions measured:
- NAD+ + Pregnan-21-ol <-> NADH + H+ + Pregnan-21-al
- NADH + H+ + 21-Dehydrocortisone <-> NAD+ + Cortisone
- NADH + H+ + 21-Dehydrocortisol <-> NAD+ + Cortisol
- NADH + H+ + 21-Dehydro-11-deoxycortisol <-> NAD+ + 11-Deoxycortisol
- NADH + H+ + 21-Dehydro-delta1-cortisol <-> NAD+ + delta1-Cortisol
- NADH + H+ + 21-Dehydro-11-deoxycorticosterone <-> NAD+ + 11-Deoxycorticosterone
- NADH + H+ + 21-Dehydrocorticosterone <-> NAD+ + Corticosterone